Kinetic measurements of one enzymatic reaction
Clostridium formicaceticum: methylenetetrahydrofolate dehydrogenase (NADP+) (EC 1.5.1.5). Source: Purification and characterization of nicotinamide adenine dinucleotide-dependent methylenetetrahydrofolate dehydrogenase from Clostridium formicoaceticum (PMID 4153026).
  forward direction; pH 7, 37 °C; concentration(5,10-Methylenetetrahydrofolate) 0 to 0.00096 M, Km(NAD+) 0.00079 M, Km(5,10-Methylenetetrahydrofolate) 6.6e-05 M, concentration(NAD+) 0 to 0.0024 M
Homo sapiens: methylenetetrahydrofolate dehydrogenase (NAD+) (EC 1.5.1.15), MTHFD2 (P13995). Source: Expression of human NAD-dependent methylenetetrahydrofolate dehydrogenase-methenyltetrahydrofolate cyclohydrolase in Escherichia coli: purification and partial characterization (PMID 1392622).
  forward direction; cofactor Mg2+; rate law Michaelis-Menten; recombinant; pH 7.3, 30 °C; concentration(Mg2+) 0.005 M, Vmax 0.0007167 to 0.00075 katal g^-1, Km(5,10-Methylenetetrahydrofolate) 4e-06 ± 1.2e-06 M, concentration(NAD+) 0.0012 M, concentration(5,10-Methylenetetrahydrofolate) 0 to 0.00025 M
  forward direction; cofactor Mg2+; rate law Michaelis-Menten; recombinant; pH 7.3, 30 °C; concentration(Mg2+) 0.005 M, Vmax 0.0007167 to 0.00075 katal g^-1, concentration(5,10-Methylenetetrahydrofolate) 0.00025 M, concentration(NAD+) 0 to 0.0012 M, Km(NAD+) 9e-05 ± 1.7e-05 M
  forward direction; cofactor Mg2+; rate law Michaelis-Menten; recombinant; pH 7.3, 30 °C; Vmax 0.0007167 to 0.00075 katal g^-1, concentration(Mg2+) 0 to 0.005 M, concentration(5,10-Methylenetetrahydrofolate) 0.00025 M, Km(Mg2+) 0.000187 ± 4e-05 M, concentration(NAD+) 0.0012 M
  forward direction; cofactor Mg2+; rate law Michaelis-Menten; recombinant; pH 7.3, 30 °C; Vmax 0.0007167 to 0.00075 katal g^-1, concentration(NAD+) 0.0012 M, Km(5,10-Methylenetetrahydrofolate) 3.2e-06 ± 1.3e-06 M, concentration(Mg2+) 0.005 M, concentration(5,10-Methylenetetrahydrofolate) 0 to 0.00025 M
  forward direction; cofactor Mg2+; rate law Michaelis-Menten; recombinant; pH 7.3, 30 °C; Km(5,10-Methylenetetrahydrofolate) 4.6e-06 ± 2.1e-06 M, concentration(Mg2+) 0.005 M, concentration(5,10-Methylenetetrahydrofolate) 0 to 0.00025 M, Vmax 0.0007167 to 0.00075 katal g^-1, concentration(NAD+) 0.0012 M
  forward direction; cofactor Mg2+; rate law Michaelis-Menten; recombinant; pH 7.3, 30 °C; concentration(Mg2+) 0.005 M, Vmax 0.0007167 to 0.00075 katal g^-1, concentration(5,10-Methylenetetrahydrofolate) 0.00025 M, concentration(NAD+) 0 to 0.0012 M, Km(NAD+) 8.3e-05 ± 2e-05 M
  forward direction; cofactor Mg2+; rate law Michaelis-Menten; recombinant; pH 7.3, 30 °C; Vmax 0.0007167 to 0.00075 katal g^-1, concentration(NAD+) 0 to 0.0012 M, concentration(Mg2+) 0.005 M, concentration(5,10-Methylenetetrahydrofolate) 0.00025 M, Km(NAD+) 6.3e-05 ± 2e-05 M
  forward direction; cofactor Mg2+; rate law Michaelis-Menten; recombinant; pH 7.3, 30 °C; Km(Mg2+) 0.000182 ± 5.9e-05 M, Vmax 0.0007167 to 0.00075 katal g^-1, concentration(NAD+) 0.0012 M, concentration(5,10-Methylenetetrahydrofolate) 0.00025 M, concentration(Mg2+) 0 to 0.005 M
  forward direction; cofactor Mg2+; rate law Michaelis-Menten; recombinant; pH 7.3, 30 °C; concentration(5,10-Methylenetetrahydrofolate) 0.00025 M, Km(Mg2+) 0.000169 ± 2.6e-05 M, concentration(NAD+) 0.0012 M, Vmax 0.0007167 to 0.00075 katal g^-1, concentration(Mg2+) 0 to 0.005 M
Homo sapiens: methylenetetrahydrofolate dehydrogenase (NAD+) (EC 1.5.1.15), MTHFD2 (P13995). Source: The activities of the NAD-dependent methylenetetrahydrofolate dehydrogenase-methenyltetrahydrofolate cyclohydrolase from ascites tumor cells are kinetically independent (PMID 3258307).
  forward direction; tissue Ehrlich ascites tumor cell; inhibited by Folate; rate law Competitive inhibition; pH 7.3; concentration(5,10-Methylenetetrahydrofolate) 5e-05 to 0.00025 M, Ki(Folate) 5e-05 M, concentration(Folate) 0 to 0.0003 M, concentration(unknown compound) 4.5e-08 katal l^-1
  forward direction; tissue Ehrlich ascites tumor cell; rate law Competitive product inhibition; pH 7.3; concentration(NAD+) 5e-05 to 0.0005 M, Ki(NADH) 0.00018 M, concentration(NADH) 0 to 0.0003 M
Homo sapiens: methylenetetrahydrofolate dehydrogenase (NAD+) (EC 1.5.1.15), MTHFD2 (P13995). Source: NAD-dependent methylenetetrahydrofolate dehydrogenase-methenyltetrahydrofolate cyclohydrolase is the mammalian homolog of the mitochondrial enzyme encoded by the yeast MIS1 gene (PMID 8218174).
  forward direction; cofactor Phosphate, Mg2+; rate law Sequential ordered Bi Bi; recombinant; pH 7.3; Km(5,10-Methylenetetrahydrofolate) 4.6e-06 ± 2.1e-06 M, concentration(NAD+) 0.001 M, Km(Mg2+) 0.000171 ± 2.6e-05 M, concentration(Phosphate) 0.025 M, Km(NAD+) 6.3e-05 ± 2e-05 M, concentration(5,10-Methylenetetrahydrofolate) 0.00025 M, Vmax 0.0006667 to 0.00075 mol s^-1 g^-1, concentration(Mg2+) 0.005 M
  forward direction; cofactor Phosphate; rate law Sequential ordered Bi Bi; recombinant; pH 7.3; Km(Phosphate) 0.00019 ± 3.6e-05 M, concentration(Phosphate) 0 to 0.005 M
Mus musculus: methylenetetrahydrofolate dehydrogenase (NAD+) (EC 1.5.1.15), Mthfd2 (P18155). Source: NAD-dependent Methylenetetrahydrofolate Dehydrogenase-Methenyltetrahydrofolate Cyclohydrolase from Ascites Tumor Cells (PMID 3487546).
  forward direction; tissue Ehrlich ascites tumor cell; cofactor Phosphate, Arsenate, Mg2+; pH 7.3; Km(Mg2+) 0.00025 ± 5e-05 M, Km(5,10-Methylenetetrahydrofolate) 1.9e-05 ± 2e-06 M, Km(Phosphate) 0.00017 ± 1.2e-05 M, concentration(NAD+) 0.0012 M, Km(Arsenate) 0.000793 ± 8e-05 M, Km(5,10-Methenyltetrahydrofolate) 0.000155 ± 2.3e-05 M, concentration(Mg2+) 0.005 M, Km(NAD+) 0.000111 ± 1.6e-05 M
Photobacterium phosphoreum: methylenetetrahydrofolate dehydrogenase (NADP+) (EC 1.5.1.5), folD (P51696). Source: Methylenetetrahydrofolate dehydrogenase-cyclohydrolase from Photobacterium phosphoreum shares properties with a mammalian mitochondrial homologue (PMID 8765228).
  forward direction; rate law Michaelis-Menten; recombinant; pH 7.3, 30 °C; kcat 136 ± 12 s^-1, kcat/Km(NAD+) 2.9e+04 M^-1 s^-1, Km(NAD+) 0.00476 ± 0.00097 M
  forward direction; activated by Phosphate; rate law Michaelis-Menten; recombinant; pH 7.3, 30 °C; concentration(Phosphate) 0 to 0.06 M, concentration(NAD+) 0.0025 M, concentration(5,10-Methylenetetrahydrofolate) 0.01 M, Km(Phosphate) 0.0121 ± 0.0013 M
  forward direction; rate law Michaelis-Menten; recombinant; pH 7.3, 30 °C; Km(5,10-Methylenetetrahydrofolate) 1.6e-05 ± 4e-06 M
  forward direction; rate law Michaelis-Menten; recombinant; pH 7.3, 30 °C; Km(NAD+) 0.0303 M
Saccharomyces cerevisiae: methylenetetrahydrofolate dehydrogenase (NAD+) (EC 1.5.1.15), MTD1 (Q02046). Source: Isolation and Characterization of a Novel Eukaryotic Monofunctional NAD+-Dependent 5,10-Methylentetrahydrofolate Dehydrogenase (PMID 2223762).
  forward direction; rate law Sequential Bi Bi; pH 8, 37 °C; Km(5,10-Methylenetetrahydrofolate) 6e-05 ± 1e-05 M, specific enz. activity 9e-05 katal g^-1, Vmax 0.0001617 ± 1.333e-05 mol s^-1 g^-1, Km(NAD+) 0.0016 ± 0.0003 M, concentration(5,10-Methylenetetrahydrofolate) 1e-06 to 0.0002 M, concentration(NAD+) 0.000375 to 0.006 M

Reaction: NAD+ + 5,10-Methylenetetrahydrofolate <-> NADH + H+ + 5,10-Methenyltetrahydrofolate (SABIO-RK)